RFC3: pathway-derived functional interactions
Reactome functional interaction network. Organism: Homo sapiens.

RFC3 acts on [activation, same complex, shared input] NBN.
RFC3 acts on [activation] FAAP100, FANCA, FANCB, FANCC, FANCD2, FANCE, FANCF, FANCG, FANCI, FANCL, HES1, MCM2, MDM2, UBE2T.
RFC3 acts on [catalysis, same complex, shared input] HUS1, ISG15, PCNA, RAD1, RAD9A, RAD9B.
RFC3 acts on [catalysis, shared input] UBA7.
RFC3 acts on [catalysis] TP53.
RFC3 acts on and is acted on by [activation, catalysis, same complex, shared input] RPS27A, UBA52, UBB, UBC.
RFC3 is acted on by [activation] MCM7, PCLAF, YWHAZ.
RFC3 is acted on by [catalysis, same complex, shared input] ERCC1, ERCC4, LIG1.
RFC3 is acted on by [catalysis] LIG3, XRCC1.
RFC3 is functionally linked, without direction, to [same complex, shared input] ACD, APEX1, AQR, ATM, ATR, ATRIP, BARD1, BLM, BRCA1, BRIP1, CCNH, CDC6, CDK7, CEP164, CHD1L, CHEK1, CHTF18, CHTF8, CLSPN, CUL4A, CUL4B, DDB1, DDB2, DNA2, DSCC1, DTL, ERCC2, ERCC3, ERCC5, ERCC6, ERCC8, EXO1, FEN1, GTF2H1, GTF2H2, GTF2H3, GTF2H4, GTF2H5, ISY1, KAT5, MAD2L2, MNAT1, MRE11, NPLOC4, PARP1, POLA1, POLA2, POLD1, POLD2, POLD3, POLD4, POLH, POLI, POLK, POLR2A, POLR2B, POLR2C, POLR2D, POLR2E, POLR2F, POLR2G, POLR2H, POLR2I, POLR2J, POLR2K, POLR2L, POT1, PPIE, PRIM1, PRIM2, PRPF19, RAD18, RAD50, RAD51, RAD52, RBBP8, RBX1, REV1, REV3L, RFC2, RFC4, RFC5, RHNO1, RMI1, RMI2, RPA1, RPA2, RPA3, SMARCAL1, SPRTN, TCEA1, TERF1, TERF2, TERF2IP, TIMELESS, TINF2, TIPIN, TOP3A, TOPBP1, TRIM25, UBE2B, UBE2L6, UFD1, USP1, USP10, USP43, USP7, UVSSA, VCP, WDR48, WRN, XAB2, XPA, ZNF830.
RFC3 is functionally linked, without direction, to [same complex] RAD17, RFC1.
RFC3 is functionally linked, without direction, to [shared input] BRCA2, CTC1, POLB, SEM1, STN1, TEN1.
RFC3 is inhibited by (-) [inhibition] RCHY1.